MNXR164699: reaction in the MetaNetX namespace

Reaction: 7-(5-amino-3,6-dioxocyclohexa-1,4-dien-1-yl)-7-hydroxy-2,6-dimethyl-3,5-dioxoheptanoyl-[streptovaricin PKS] (MNXM1089793) + malonyl-CoA (MNXM1106093) + 6 (S)-methylmalonyl-CoA (MNXM1107904) + 13 H(+) (MNXM1) + 6 NADPH (MNXM738702) = an undecaketide-[rifamycin-PKS] (MNXM12894) + 7 CO2 (MNXM13) + 6 NADP(+) (MNXM5) + 7 CoA (MNXM727276) + 3 H2O (WATER)
Mass and charge balanced.
Compounds:
- 7-(5-amino-3,6-dioxocyclohexa-1,4-dien-1-yl)-7-hydroxy-2,6-dimethyl-3,5-dioxoheptanoyl-[streptovaricin PKS] (MNXM1089793; metacycM:Ox-Tetraketide-Streptovaricin-PKS), C29H40N4O14PS*2, charge -1, SMILES [*]N[C@@H](COP(=O)([O-])OCC(C)(C)[C@@H](O)C(=O)NCCC(=O)NCCSC(=O)C(C)C(=O)CC(=O)C(C)C(O)C1=CC(=O)C=C(N)C1=O)C([*])=O
- malonyl-CoA (MNXM1106093; chebi:57384), C24H33N7O19P3S, charge -5, SMILES CC(C)(COP(=O)([O-])OP(=O)([O-])OC[C@H]1O[C@@H](N2C=NC3=C2N=CN=C3N)[C@H](O)[C@@H]1OP(=O)([O-])[O-])[C@@H](O)C(=O)NCCC(=O)NCCSC(=O)CC(=O)[O-]
- (S)-methylmalonyl-CoA (MNXM1107904; chebi:57327), C25H35N7O19P3S, charge -5, SMILES C[C@@H](C(=O)[O-])C(=O)SCCNC(=O)CCNC(=O)[C@H](O)C(C)(C)COP(=O)([O-])OP(=O)([O-])OC[C@H]1O[C@@H](N2C=NC3=C2N=CN=C3N)[C@H](O)[C@@H]1OP(=O)([O-])[O-]
- H(+) (MNXM1; mnx:PROTON), H, charge 1, SMILES [H+]
- NADPH (MNXM738702; chebi:57783), C21H26N7O17P3, charge -4, SMILES NC(=O)C1=CN([C@@H]2O[C@H](COP(=O)([O-])OP(=O)([O-])OC[C@H]3O[C@@H](N4C=NC5=C4N=CN=C5N)[C@H](OP(=O)([O-])[O-])[C@@H]3O)[C@@H](O)[C@H]2O)C=CC1
- an undecaketide-[rifamycin-PKS] (MNXM12894; metacycM:Rifamycin-Undecaketide-Acps), C49H72N4O18PS*2, charge -1, SMILES [*]N[C@@H](COP(=O)([O-])OCC(C)(C)[C@@H](O)C(=O)NCCC(=O)NCCSC(=O)/C(C)=C/C=C/[C@H](C)[C@H](O)[C@@H](C)[C@@H](O)[C@@H](C)[C@H](O)[C@H](C)[C@@H](O)C(C)/C=C(\C)C(=O)C1=C(O)C(C)C(O)C2=C1C(=O)C=C(N)C2=O)C([*])=O
- CO2 (MNXM13; chebi:16526), CO2, charge 0, SMILES O=C=O
- NADP(+) (MNXM5; chebi:58349), C21H25N7O17P3, charge -3, SMILES NC(=O)C1=CC=C[N+]([C@@H]2O[C@H](COP(=O)([O-])OP(=O)([O-])OC[C@H]3O[C@@H](N4C=NC5=C4N=CN=C5N)[C@H](OP(=O)([O-])[O-])[C@@H]3O)[C@@H](O)[C@H]2O)=C1
- CoA (MNXM727276; chebi:57287), C21H32N7O16P3S, charge -4, SMILES CC(C)(COP(=O)([O-])OP(=O)([O-])OC[C@H]1O[C@@H](N2C=NC3=C2N=CN=C3N)[C@H](O)[C@@H]1OP(=O)([O-])[O-])[C@@H](O)C(=O)NCCC(=O)NCCS
- H2O (WATER; mnx:WATER), H2O, charge 0, SMILES [H]O[H]

The same reaction in each source database:
- MetaCyc RXN-20272: 7-(5-amino-3,6-dioxocyclohexa-1,4-dien-1-yl)-7-hydroxy-2,6-dimethyl-3,5-dioxoheptanoyl-[streptovaricin PKS] + 6 (S)-methylmalonyl-CoA + malonyl-CoA + 6 NADPH + 13 H+ => an undecaketide-[streptovaricin-PKS] + 7 coenzyme A + 6 NADP+ + 7 CO2 + 3 H2O
